Carotenoid biosynthesis in Fusarium fujikuroi (Bakanae and foot rot disease fungus) (Gibberella fujikuroi)

Class: Carotenoid biosynthesis

Member: Phytoene desaturase, gene carB, UniProt Q8X0Z0, EC 1.3.99.-
  15-cis-phytoene + A => all-trans-phytofluene + AH2 [RHEA:30603] PMID:19645721
  all-trans-phytofluene + A => all-trans-zeta-carotene + AH2 [RHEA:30607] PMID:19645721
  all-trans-zeta-carotene + A => all-trans-neurosporene + AH2 [RHEA:30611] PMID:19645721
  all-trans-neurosporene + A => all-trans-lycopene + AH2 [RHEA:30623] PMID:19645721
  Cofactors: NAD(+)
  Location: Membrane; Single-pass membrane protein
  Evidence for the pathway: experimental (PMID:12172798)
Member: Torulene dioxygenase, gene carT, UniProt A1KQY3, EC 1.13.11.59
  torulene + O2 => 4'-apo-beta-carotenal + 3-methyl-2-butenal [RHEA:31519] PMID:17493127
  Cofactors: Fe(2+)
  Location: Cytoplasm, cytosol
  Function: Torulene dioxygenase; part of the pathway that mediates the biosynthesis of neurosporaxanthin, a carboxylic apocarotenoid acting as an essential protective pigments and leading to orange pigmentation (PubMed:17493127). CarT mediates the cleavage of torulene into beta-apo-4'-carotenal, the aldehyde corresponding to the acidic neurosporaxanthin (PubMed:17493127). Is also active on other monocyclic synthetic substrates such as beta-apo-8'-carotenal and beta-apo-10'-carotenal to produce beta-apo-14'-carotenal and retinal(beta-apo-15'-carotenal), respectively (PubMed:17493127). Neurosporaxanthin is synthesized from geranyl-geranyl pyrophosphate (GGPP) through several enzymatic activities. Phytoene synthase activity performed by the bifunctional enzyme carAR first produces phytoene from geranyl-geranyl pyrophosphate (GGPP). The phytoene dehydrogenase carB then introduces 4 desaturations to lead to lycopene which is substrate of the carotene cyclase activity of carAR that leads to the production of gamma-carotene. CarB then performs a 5th desaturation reaction to yield torulene. Torulene is the substrate of the dioxidase carT that breaks the molecule, removing five carbon atoms to yield beta-apo-4'-carotenal, whereas the aldehyde dehydrogenase carD mediates the last step by converting beta-apo-4'-carotenal into neurosporaxanthin (Probable).
  Evidence for the pathway: experimental (PMID:17493127)
